Major signaling pathways that regulate SREBP2 activation during cholesterol synthesis: (A) P53 pathway, and (B) Akt pathway
Investigation of Potential Drug Targets for Cholesterol Regulation to Treat Alzheimer’s Disease. Marina Passero, et al. Int J Environ Res Public Health. 2023 Jul;20(13). PMC10341567, F5

Major signaling pathways that regulate SREBP2 activation during cholesterol synthesis: (A) P53 pathway, and (B) Akt pathway. In the p53 pathway, mutant p53 binds to SREBP2 and subsequently activates the Ras, RhoA, YAP/TAZ pathways, while p53 blocks the activation of SREBP2 through ABCA1. Once SREBP2 is activated, it signals the mevalonate pathway to synthesize acetyl-CoA into cholesterol. In the Akt pathway, growth factors bind to receptor tyrosine kinases to activate PI3K, which then activates Akt. Akt phosphorylates and inhibits TSC2, which inhibits RHEB and activates mTORC1. MTORC1 works with other targets to stimulate and activate SREBP2. However, the activation of Akt may directly phosphorylate GSK3B, which will mediate phosphorylation and inhibition of transcription factors including SREBP2. This promotes proteasomal degradation

Text mining of the figure suggests these Homo sapiens genes: RHOA, ABCA1, TSC2, RHEB, GSK3B
